EC 3.4.22.34: Legumain (BRENDA) (part 4 of 8)
Reaction: hydrolysis of proteins and small molecule substrates at -Asn-/-Xaa- bonds
IC50 in Ixodes ricinus: 0.0000045 mM for N2-(N-benzyloxycarbonylalanylalanyl)-N1-carbamoylmethyl-N1-trans-(3-ethoxycarbonylpropenoyl)hydrazine (0.1 M citrate phosphate, 4 mM dithiothreitol, pH 5.5, 0.1 mM Cbz-Ala-Ala-Asn-7-amido-4-methylcoumarin as substrate) [Goetz 2008]; 0.0000045 mM for N2-(N-benzyloxycarbonylalanylalanyl)-N1-carbamoylmethyl-N1-trans-(3-(1,3-dihydroisoindol-2-ylcarbonyl)propenoyl)hydrazine (0.1 M citrate phosphate, 4 mM dithiothreitol, pH 5.5, 0.1 mM Cbz-Ala-Ala-Asn-7-amido-4-methylcoumarin as substrate) [Goetz 2008]; 0.0000055 mM for N2-(N-benzyloxycarbonylalanylalanyl)-N1-carbamoylmethyl-N1-trans-(3-(methyl-1-naphthylmethylcarbamoyl)propenoyl)hydrazine (0.1 M citrate phosphate, 4 mM dithiothreitol, pH 5.5, 0.1 mM Cbz-Ala-Ala-Asn-7-amido-4-methylcoumarin as substrate) [Goetz 2008]; 0.000006 mM for N2-(N-benzyloxycarbonylalanylalanyl)-N1-trans-(3-benzyl-1-naphthylmethylcarbamoylpropenoyl)-N1-carbamoylmethylhydrazine (0.1 M citrate phosphate, 4 mM dithiothreitol, pH 5.5, 0.1 mM Cbz-Ala-Ala-Asn-7-amido-4-methylcoumarin as substrate) [Goetz 2008]; 0.000008 mM for N2-(N-benzyloxycarbonylalanylalanyl)-N1-trans-(3-benzyl-2-naphthylmethylcarbamoylpropenoyl)-N1-carbamoylmethylhydrazine (0.1 M citrate phosphate, 4 mM dithiothreitol, pH 5.5, 0.1 mM Cbz-Ala-Ala-Asn-7-amido-4-methylcoumarin as substrate) [Goetz 2008]; 0.00001 mM for N2-(N-benzyloxycarbonylalanylalanyl)-N1-carbamoylmethyl-N1-trans-(3-phenylcarbamoylpropenoyl)hydrazine (0.1 M citrate phosphate, 4 mM dithiothreitol, pH 5.5, 0.1 mM Cbz-Ala-Ala-Asn-7-amido-4-methylcoumarin as substrate) [Goetz 2008]; 0.000012 mM for N2-(N-benzyloxycarbonylalanylalanyl)-N1-carbamoylmethyl-N1-trans-(3-dibenzylcarbamoylpropenoyl)hydrazine (0.1 M citrate phosphate, 4 mM dithiothreitol, pH 5.5, 0.1 mM Cbz-Ala-Ala-Asn-7-amido-4-methylcoumarin as substrate) [Goetz 2008]; 0.000018 mM for N2-(N-benzyloxycarbonylalanylalanyl)-N1-carbamoylmethyl-N1-trans-(3-(2,3-dihydroindol-1-ylcarbonyl)propenoyl)hydrazine (0.1 M citrate phosphate, 4 mM dithiothreitol, pH 5.5, 0.1 mM Cbz-Ala-Ala-Asn-7-amido-4-methylcoumarin as substrate) [Goetz 2008]; 0.000085 mM for N2-(N-benzyloxycarbonylalanylalanyl)-N1-carbamoylmethyl-N1-trans-(3-(4-phenyl-5,6-dihydro-2H-pyridin-1-ylcarbonyl)propenoyl)hydrazine (0.1 M citrate phosphate, 4 mM dithiothreitol, pH 5.5, 0.1 mM Cbz-Ala-Ala-Asn-7-amido-4-methylcoumarin as substrate) [Goetz 2008]; 0.0001 mM for N2-(N-benzyloxycarbonylalanylalanyl)-N1-carbamoylmethyl-N1-trans-(3-dibutylcarbamoylpropenoyl)hydrazine (0.1 M citrate phosphate, 4 mM dithiothreitol, pH 5.5, 0.1 mM Cbz-Ala-Ala-Asn-7-amido-4-methylcoumarin as substrate) [Goetz 2008]
IC50 in Ixodes ricinus: 0.0002 mM for N2-(N-benzyloxycarbonylalanylalanyl)-N1-carbamoylmethyl-N1-trans-(3-benzylcarbamoylpropenoyl)hydrazine (0.1 M citrate phosphate, 4 mM dithiothreitol, pH 5.5, 0.1 mM Cbz-Ala-Ala-Asn-7-amido-4-methylcoumarin as substrate) [Goetz 2008]; 0.00025 mM for N2-(N-benzyloxycarbonylalanylalanyl)-N1-carbamoylmethyl-N1-trans-(3-(4-fluorobenzyl)carbamoylpropenoyl)hydrazine (0.1 M citrate phosphate, 4 mM dithiothreitol, pH 5.5, 0.1 mM Cbz-Ala-Ala-Asn-7-amido-4-methylcoumarin as substrate) [Goetz 2008]; 0.0003 mM for N2-(N-benzyloxycarbonylalanylalanyl)-N1-carbamoylmethyl-N1-trans-3-(N-methyl-N-(1-(N-methyl-N-phenethylcarbamoyl)phenylethyl)carbamoylpropenoyl)hydrazine (0.1 M citrate phosphate, 4 mM dithiothreitol, pH 5.5, 0.1 mM Cbz-Ala-Ala-Asn-7-amido-4-methylcoumarin as substrate) [Goetz 2008]; 0.00035 mM for N2-(N-benzyloxycarbonylalanylalanyl)-N1-carbamoylmethyl-N1-trans-(3-phenethylcarbamoylpropenoyl)hydrazine (0.1 M citrate phosphate, 4 mM dithiothreitol, pH 5.5, 0.1 mM Cbz-Ala-Ala-Asn-7-amido-4-methylcoumarin as substrate) [Goetz 2008]; 0.00045 mM for N2-(N-benzyloxycarbonylalanylalanyl)-N1-carbamoylmethyl-N1-trans-(3-dibenzylcarbamoylpropenoyl)hydrazine (0.1 M citrate phosphate, 4 mM dithiothreitol, pH 5.5, 0.1 mM Cbz-Ala-Ala-Asn-7-amido-4-methylcoumarin as substrate) [Goetz 2008]; 0.0007 mM for N2-(N-benzyloxycarbonylalanylalanyl)-N1-trans-(3-benzyl(4-fluorobenzyl)carbamoylpropenoyl)-N1-carbamoylmethylhydrazine (0.1 M citrate phosphate, 4 mM dithiothreitol, pH 5.5, 0.1 mM Cbz-Ala-Ala-Asn-7-amido-4-methylcoumarin as substrate) [Goetz 2008]; 0.0027 mM for N2-(N-benzyloxycarbonylalanylalanyl)-N1-carbamoylmethyl-N1-trans-(3-diethylcarbamoylpropenoyl)hydrazine (0.1 M citrate phosphate, 4 mM dithiothreitol, pH 5.5, 0.1 mM Cbz-Ala-Ala-Asn-7-amido-4-methylcoumarin as substrate) [Goetz 2008]; 0.0075 mM for N2-(N-benzyloxycarbonylalanylalanyl)-N1-carbamoylmethyl-N1-trans-(3-(2-furyl)propenoyl)hydrazine (0.1 M citrate phosphate, 4 mM dithiothreitol, pH 5.5, 0.1 mM Cbz-Ala-Ala-Asn-7-amido-4-methylcoumarin as substrate) [Goetz 2008]; 0.015 mM for N2-(N-benzyloxycarbonylalanylalanyl)-N1-carbamoylmethyl-N1-trans-(3-bis-(2-furylmethyl)carbamoylpropenoyl)hydrazine (0.1 M citrate phosphate, 4 mM dithiothreitol, pH 5.5, 0.1 mM Cbz-Ala-Ala-Asn-7-amido-4-methylcoumarin as substrate) [Goetz 2008]; 0.00000014 mM for Cbz-Piz-Ala-Ala-azaAsn-CH=CH-COOEt (pH 6.8, 25°C) [Ovat 2009]; 0.00000023 mM for Mu-Ala-Ala-azaAsn-CH=CH-COOEt (pH 6.8, 25°C) [Ovat 2009]
IC50 in Ixodes ricinus: 0.00000035 mM for Cbz-Piz-Ala-Ala-azaAsn-CH=CH-CON(CH3)CH2-1-naphthyl (pH 6.8, 25°C) [Ovat 2009]; 0.00000037 mM for Cbz-Piz-Ala-Ala-azaAsn-CH=CH-CON(CH2-1-naphthyl)2 (pH 6.8, 25°C) [Ovat 2009]; 0.00000052 mM for Cbz-Ala-Ile-azaAsn-CH=CH-COOEt (pH 6.8, 25°C) [Ovat 2009]; 0.0000017 mM for Mu-Ala-Ala-azaAsn-EP(S,S)-CON(Bzl)2 (pH 6.8, 25°C) [Ovat 2009]; 0.0000024 mM for Pip-Ala-Ala-azaAsn-CH=CH-CON(Bzl)-CH2-1-naphthyl (pH 6.8, 25°C) [Ovat 2009]; 0.0000026 mM for Piz-Ala-Ala-azaAsn-CH=CH-CON(CH2-1-naphthyl)2 (pH 6.8, 25°C) [Ovat 2009]; 0.0000033 mM for Mu-Ala-Ala-azaAsn-CH=CH-CON(CH2-1-naphthyl)2 (pH 6.8, 25°C) [Ovat 2009]; 0.0000038 mM for Piz-Ala-Ala-azaAsn-CH=CH-CON(CH3)CH2-1-naphthyl (pH 6.8, 25°C) [Ovat 2009]; 0.0000045 mM for Cbz-Ala-Ala-azaAsn-CH=CH-COOEt (pH 6.8, 25°C) [Ovat 2009]; 0.000005 mM for Boc-Piz-Ala-Ala-azaAsn-CH=CH-CON(CH2-1-naphthyl)2 (pH 6.8, 25°C) [Ovat 2009]; 0.000006 mM for Mu-Ala-Ala-azaAsn-EP(S,S)-CONHCH2-1-naphthyl (pH 6.8, 25°C) [Ovat 2009]; 0.0000075 mM for Boc-Piz-Ala-Ala-azaAsn-CH=CH-COOBzl (pH 6.8, 25°C) [Ovat 2009]; 0.000008 mM for Pip-Ala-Ala-azaAsn-CH=CH-CON(CH2-1-naphthyl)2 (pH 6.8, 25°C) [Ovat 2009]; 0.0000085 mM for Piz-Ala-Ala-azaAsn-CH=CH-COOEt (pH 6.8, 25°C) [Ovat 2009]; 0.0000085 mM for Boc-Piz-Ala-Ala-azaAsn-CH=CH-COOEt (pH 6.8, 25°C) [Ovat 2009]; 0.0000085 mM for Pip-Ala-Ala-azaAsn-EP(S,S)-CONHCH2-1-naphthyl (pH 6.8, 25°C) [Ovat 2009]; 0.000011 mM for Piz-Ala-Ala-azaAsn-EP(S,S)-CON(Bzl)2 (pH 6.8, 25°C) [Ovat 2009]; 0.000012 mM for Pip-Ala-Ala-azaAsn-EP(S,S)-CON(Bzl)2 (pH 6.8, 25°C) [Ovat 2009]; 0.000013 mM for Cbz-Ala-Val-azaAsn-CH=CH-CO-tetrahydroquinoline (pH 6.8, 25°C) [Ovat 2009]; 0.000013 mM for Piz-Ala-Ala-azaAsn-CH=CH-COOBzl (pH 6.8, 25°C) [Ovat 2009]; 0.000015 mM for Pip-Ala-Ala-azaAsn-CH=CH-COOEt (pH 6.8, 25°C) [Ovat 2009]; 0.000017 mM for Pip-Ala-Ala-azaAsn-CH=CH-CON(Bzl)2 (pH 6.8, 25°C) [Ovat 2009]; 0.00002 mM for Boc-Piz-Ala-Ala-azaAsn-CH=CH-CON(CH3)CH2-1-naphthyl (pH 6.8, 25°C) [Ovat 2009]; 0.00003 mM for Boc-Piz-Ala-Ala-azaAsn-CH=CH-CON(Bzl)2 (pH 6.8, 25°C) [Ovat 2009]; 0.00003 mM for Pip-Ala-Ala-azaAsn-EP(S,S)-COOEt (pH 6.8, 25°C) [Ovat 2009]; 0.000031 mM for Piz-Ala-Ala-azaAsn-CH=CH-CON(Bzl)2 (pH 6.8, 25°C) [Ovat 2009]; 0.000065 mM for Mu-Ala-Ala-azaAsn-CH=CH-CO-tetrahydroisoquinoline (pH 6.8, 25°C) [Ovat 2009]; 0.000065 mM for Cbz-Ala-Val-azaAsn-CH=CH-COOEt (pH 6.8, 25°C) [Ovat 2009]; 0.00015 mM for Pip-Ala-azaAsn-CH=CH-CO-tetrahydroisoquinoline (pH 6.8, 25°C) [Ovat 2009]; 0.00027 mM for Boc-Piz-Ala-Ala-azaAsn-EP(S,S)-CON(Bzl)2 (pH 6.8, 25°C) [Ovat 2009]
IC50 in Ixodes ricinus: 0.00035 mM for Cbz-Ala-Val-azaAsn-CH=CH-CONHCH2-1-naphthyl (pH 6.8, 25°C) [Ovat 2009]; 0.0004 mM for Pip-Ala-Ala-azaAsn-CH=CH-CONHCH2CH2Ph (pH 6.8, 25°C) [Ovat 2009]; 0.0005 mM for Cbz-Ala-Val-azaAsn-CH=CH-CO-tetrahydroquinoline (pH 6.8, 25°C) [Ovat 2009]; 0.0005 mM for CBZ-Ala-Phe-azaAsn-CH=CH-CO-tetrahydroisoquinoline (pH 6.8, 25°C) [Ovat 2009]; 0.0006 mM for Mu-Ala-azaAsn-CH=CH-CO-tetrahydroisoquinoline (pH 6.8, 25°C) [Ovat 2009]; 0.00075 mM for Boc-azaAsn-CH=CH-COOEt (pH 6.8, 25°C) [Ovat 2009]; 0.0008 mM for Cbz-Piz-Ala-azaAsn-CH=CH-CO-tetrahydroisoquinoline (pH 6.8, 25°C) [Ovat 2009]; 0.00085 mM for Cbz-Piz-Ala-azaAsn-CH=CH-CO-tetrahydroquinoline (pH 6.8, 25°C) [Ovat 2009]; 0.0018 mM for CBZ-Ala-Phe-azaAsn-CH=CH-CONHCH2-furyl (pH 6.8, 25°C) [Ovat 2009]
Specific activity in Ixodes ricinus: activity profile shown, specificity profile using a positional scanning synthetic combinatorial library indicated [Sojka 2007]
Localisation in Ixodes ricinus: membrane (association of with microvilli shown) [Sojka 2007]
Source tissue in Ixodes ricinus: gut (expression in, localized in digestive vesicles of gut cells and within the peritrophic matrix, function associated with the degradation of host hemoglobin suggested) [Sojka 2007]
Post-translational modification in Ixodes ricinus: proteolytic modification (C-terminus, in endogenous and in recombinant protein) [Sojka 2007]
pH optimum in Ixodes ricinus: 5.5 (activity lowered above pH 6.0) [Sojka 2007]; aza-peptide Michael acceptors react with dithiothreitol in the assay buffer at variable rates depending on pH and the nature of the substituents on the double bond, lowering the pH of the assay decreases the rate of reactivity dramatically [Goetz 2008]
pH range in Ixodes ricinus: 4-6 (activity under different pH conditions measured) [Sojka 2007]
Cloning in Ixodes ricinus: in Escherichia coli, Champion-pET directional expression kit, pET100/D-TOPO expression vector, functionally expression of recombinant protein in Pichia pastoris, expression vector pPICZaB [Sojka 2007]; expressed in Pichia pastoris [Goetz 2008, Ovat 2009]
Purification in Ixodes ricinus: recombinant His-tagged enzyme from Escherichia coli, SDS-PAGE [Sojka 2007]
Names used in Ixodes ricinus: Asparaginyl endopeptidase [Sojka 2007, Goetz 2008, Ovat 2009]; IrAE protein [Sojka 2007]; IrAE [Goetz 2008]; legumain [Goetz 2008, Ovat 2009]

Protein in Sus scrofa: purified enzyme [Dando 1999, Chen 2001, Rotari 2001, Niestroj 2002, Schwarz 2002, Alvarez-Fernandez 1999]; studied in [Chen 1997, Chen 2004a]
Reaction and mechanism in Sus scrofa: hydrolysis of proteins and small molecule substrates at -Asn-/-Xaa- bonds (the enzyme contains essential catalytic His and Cys residues) [Chen 2004a]
Natural substrates and products in Sus scrofa: protein + H2O -> peptides [Dando 1999, Chen 2001, Rotari 2001, Niestroj 2002, Chen 1997, Alvarez-Fernandez 1999]; protein + H2O -> peptides (enzyme is critically involved in the lysosomal processing of bacterial antigens for MHC class II presentation) [Schwarz 2002]; neurotensin + H2O -> ? (specific cleavage) [Chen 2004a]; Vasoactive intestinal peptide + H2O -> ? (specific cleavage) [Chen 2004a]
Substrates and products in Sus scrofa: AGTHNGQIGA + H2O -> AGTHN + GQIGA (the peptide sequence is not cleaved in tetanus toxoid C fragment of which it is derived, low activity) [Dando 1999]; AHIDNEEDIA + H2O -> AHIDN + EEDIA (low activity, the peptide sequence is also cleaved in tetanus toxoid C fragment of which it is derived) [Dando 1999]; AHIDNESDIA + H2O -> AHIDN + ESDIA (low activity) [Dando 1999]; ALKGNNLIWA + H2O -> ALKGN + NLIWA (the peptide sequence is not cleaved in tetanus toxoid C fragment of which it is derived) [Dando 1999]; AQLKNITDYA + H2O -> AQLKN + ITDYA (the peptide sequence is not cleaved in tetanus toxoid C fragment of which it is derived) [Dando 1999]; AREDNNITLA + H2O -> AREDN + NITLA (low activity, the peptide sequence is not cleaved in tetanus toxoid C fragment of which it is derived) [Dando 1999]; ARLYNGLKFA + H2O -> ARLYN + GLKFA (the peptide sequence is not cleaved in tetanus toxoid C fragment of which it is derived) [Dando 1999]; ASGFNSSVIA + H2O -> ASGFN + SSVIA (the peptide sequence is not cleaved in tetanus toxoid C fragment of which it is derived) [Dando 1999]; ATITNDRLSA + H2O -> ATITN + DLRSA (the peptide sequence is not cleaved in tetanus toxoid C fragment of which it is derived) [Dando 1999]; AYGTNEYSIA + H2O -> AYGTN + EYSIA (the peptide sequence is not cleaved in tetanus toxoid C fragment of which it is derived) [Dando 1999]; benzyloxycarbonyl-(tert-butyl)Tyr-Ala-Asn-4-methylcoumarin-7-amide + H2O -> benzyloxycarbonyl-(tert-butyl)Tyr-Ala-Asn + 7-amino-4-methylcoumarin [Dando 1999, Rotari 2001]; benzyloxycarbonyl-Ala-Ala-Asn-4-methylcoumarin-7-amide + H2O -> benzyloxycarbonyl-Ala-Ala-Asn + 7-amino-4-methylcoumarin [Dando 1999, Chen 1997, Alvarez-Fernandez 1999]; benzyloxycarbonyl-Gly-Ala-Asn-4-methylcoumarin-7-amide + H2O -> benzyloxycarbonyl-Gly-Ala-Asn + 7-amino-4-methylcoumarin [Dando 1999]; benzyloxycarbonyl-Leu-Ala-Asn-4-methylcoumarin-7-amide + H2O -> benzyloxycarbonyl-Leu-Ala-Asn + 7-amino-4-methylcoumarin [Dando 1999]; benzyloxycarbonyl-Phe-Ala-Asn-4-methylcoumarin-7-amide + H2O -> benzyloxycarbonyl-Phe-Ala-Asn + 7-amino-4-methylcoumarin [Dando 1999]; benzyloxycarbonyl-Pro-Ala-Asn-4-methylcoumarin-7-amide + H2O -> benzyloxycarbonyl-Pro-Ala-Asn + 7-amino-4-methylcoumarin [Dando 1999, Rotari 2001]; benzyloxycarbonyl-Tyr-Ala-Asn-4-methylcoumarin-7-amide + H2O -> benzyloxycarbonyl-Tyr-Ala-Asn + 7-amino-4-methylcoumarin [Dando 1999]; benzyloxycarbonyl-Val-Ala-Asn-4-methylcoumarin-7-amide + H2O -> benzyloxycarbonyl-Val-Ala-Asn + 7-amino-4-methylcoumarin [Dando 1999, Rotari 2001]
Substrates and products in Sus scrofa: bovine serum albumin + H2O -> 3 fragments (SDS-denatured substrate, cleavage site are at positions 324 and 404) [Dando 1999]; casein 1 + H2O -> 2 fragments (cleavage site is at position 95) [Dando 1999]; concanavalin A A-chain + H2O -> 3 fragments (cleavage site are at positions 159 and 163) [Dando 1999]; lysozyme C + H2O -> 3 fragments (cleavage site are at positions 62 and 64) [Dando 1999]; substrate specificity, overview, activity with oligopeptides derived from several protein substrates, overview, no activity with peptides AWYFNHLKDA, and ANDPNRDILA, no activity with substrate analogues containing mono-or di-N-methylasparagines, L-2-amino-3-ureidopropionic acid or citrulline in the P1 position [Dando 1999]; protein + H2O -> peptides (strong specificity for asparaginyl residues located at the protein surface) [Dando 1999]; rat alpha1-macroglobulin + H2O -> 3 fragments (cleavage site are at positions 721 and 899) [Dando 1999]; tetanus toxoid C fragment + H2O -> ? (cleavage site are at positions 26, 337, and 372) [Dando 1999]; transferrin + H2O -> 5 fragments (cleavage site are at positions 95, 529, 574, and 603) [Dando 1999]; gelatinase + H2O -> gelatinase fragment (62 kDa active form, cleavage site is Asn430; product: 36 kDa active form) [Chen 2001]; no activity with pro-/gelatinase B [Chen 2001]; progelatinase A + H2O -> gelatinase + ? (72 kDa human proform, activation by cleavage of an asparaginyl peptide bonde to form the N-terminus of the mature active gelatinase; product: 62 kDa mature form) [Chen 2001]; acetyl-Tyr-Val-Ala-Asp-4-methylcoumarin-7-amide + H2O -> acetyl-Tyr-Val-Ala-Asp + 7-amino-4-methylcoumarin [Rotari 2001]; benzyloxycarbonyl-Ala-Ala-Asn-4-methylcoumarin-7-amide + H2O -> benzyloxycarbonyl-Ala-Ala-Asn + 7-amino-4-methylcoumarin (best synthetic substrate) [Rotari 2001]; benzyloxycarbonyl-Gly-Ala-Asn-4-methylcoumarin-7-amide + H2O -> benzyloxycarbonyl-Gly-Ala-Asn + 7-amino-4-methylcoumarin (low activity) [Rotari 2001]; benzyloxycarbonyl-Leu-Ala-Asn-4-methylcoumarin-7-amide + H2O -> benzyloxycarbonyl-Leu-Ala-Asn + 7-amino-4-methylcoumarin (low activity) [Rotari 2001]; benzyloxycarbonyl-Phe-Ala-Asn-4-methylcoumarin-7-amide + H2O -> benzyloxycarbonyl-Phe-Ala-Asn + 7-amino-4-methylcoumarin (low activity) [Rotari 2001]; benzyloxycarbonyl-Tyr-Ala-Asn-4-methylcoumarin-7-amide + H2O -> benzyloxycarbonyl-Tyr-Ala-Asn + 7-amino-4-methylcoumarin (low activity) [Rotari 2001]; substrate specificity for P3 position residues [Rotari 2001]
Substrates and products in Sus scrofa: neurotensin + H2O -> ? [Rotari 2001, Chen 1997]; tetanus toxoid C fragment + H2O -> tetanus toxoid fragments (cleavage sites are at Asn26, Asn337, and Asn372) [Rotari 2001]; benzyloxycarbonyl-Ala-Glu-Asn-Xaa-Ala-Glu-Lys-NH2 + H2O -> benzyloxycarbonyl-Ala-Glu-Asn + Xaa-Ala-Glu-Lys-NH2 (substrate specificity at S1 position, overview) [Schwarz 2002]; benzyloxycarbonyl-Val-Ala-Asn-4-methylcoumarin-7-amide + H2O -> benzyloxycarbonyl-Val-Ala-Asn + 7-amino-4-methylcoumarin (fluorogenic substrate) [Schwarz 2002]; myelin basic protein MBP + H2O -> 5 fragments (cleavage sites at positions 84-85 and 92-93, multiple-sclerosis-associated autoantigen, digestion, destruction of the immunodominant epitope 83-99; product: product determination) [Schwarz 2002]; allatotropin + H2O -> ? [Chen 1997]; azocasein + H2O -> ? [Chen 1997]; benzoyl-Asn-4-nitroanilide + H2O -> benzoyl-Asn + 4-nitroaniline [Chen 1997, Alvarez-Fernandez 1999]; bombesin + H2O -> ? [Chen 1997]; chicken vasoactive intestinal peptide fragment 16-28 + H2O -> ? [Chen 1997]; human vasoactive intestinal peptide fragment 1-12 + H2O -> ? [Chen 1997]; no activity with angiotensin I, [Asn1,Val5]angiotensin II, peptides ASTTNYT and GSNKGAIIGLM, substance P, and dynorphin A fragment 1-13, no activity with Asn-4-methylcoumarin-7-amide or Asp-4-methylcoumarin-7-amide [Chen 1997]; neurotensin fragment 1-11 + H2O -> ? [Chen 1997]; pig vasoactive intestinal peptide fragment 1-28 + H2O -> ? [Chen 1997]; recombinant C-fragment of tetanus toxoid + H2O -> ? (cleavage of 3 peptide bonds) [Chen 1997]; somatostatin + H2O -> ? [Chen 1997]; protein + H2O -> peptides (an Asn residue at P1 position is strictly required) [Alvarez-Fernandez 1999]; the enzyme acts strictly as asparaginyl endopeptidase, substrate specificity, overview [Chen 2004a]
Inhibitors (-) in Sus scrofa: glycosylation of asparaginyl residues totally prevents cleavage by the enzyme, no binding to human alpha2-macroglobulin [Dando 1999]; rat alpha1-macroglobulin [Dando 1999]; cystatin [Chen 2001]; no inhibition by PMSF, EDTA and 1,10-phenanthroline [Chen 2001]; ovocystatin (from egg-white) [Rotari 2001]; benzyloxycarbonyl-L-Ala-L-Ala-azaAsn-benzyloxymethylketone (moderate inhibition) [Niestroj 2002]; benzyloxycarbonyl-L-Ala-L-Ala-azaAsn-bromoacetate [Niestroj 2002]; benzyloxycarbonyl-L-Ala-L-Ala-azaAsn-bromomethylketone (strong specific and irreversible inhibition) [Niestroj 2002]; benzyloxycarbonyl-L-Ala-L-Ala-azaAsn-chloroacetate [Niestroj 2002]; benzyloxycarbonyl-L-Ala-L-Ala-azaAsn-chloromethylketone (strong specific and irreversible inhibition) [Niestroj 2002]; cystatin C (endogenous inhibitor) [Niestroj 2002]; construction and irreversible specific inhibition of the enzyme by several derivatives of Michael acceptor inhibitors based on the backbone benzyloxycarbonal-L-Ala-L-Ala-L-Asn, overview [Niestroj 2002]; iodoacetamide [Schwarz 2002, Chen 1997, Chen 2004a]; no inhibition by E-64 and EDTA [Schwarz 2002]; Human cystatin C [Chen 1997]; iodoacetate [Chen 1997, Chen 2004a]; no inhibition by E-64, i.e. trans-epoxysuccinyl-L-leucylamido-(4-guanidino)-butane, no inhibition by PMSF, pepstatin and 1,10-phenanthroline [Chen 1997]; N-ethylmaleimide [Chen 1997, Chen 2004a]; N-Phenylmaleimide [Chen 1997]; ovocystatin (from chicken egg white) [Chen 1997]; p-chloromercuribenzoate [Chen 1997]; Human cystatin C (competitive inhibition) [Alvarez-Fernandez 1999]; human cystatin C mutant L9G (inhibitory potential similar to wild-type cystatin C) [Alvarez-Fernandez 1999]; human cystatin C mutant N39K (reduced inhibitory effect compared to the wild-type cystatin C) [Alvarez-Fernandez 1999]; human cystatin C mutant R8G (inhibitory potential similar to wild-type cystatin C) [Alvarez-Fernandez 1999]; human cystatin C mutant V10G (inhibitory potential similar to wild-type cystatin C) [Alvarez-Fernandez 1999]; human cystatin C mutant W106G (inhibitory potential similar to wild-type cystatin C) [Alvarez-Fernandez 1999]; human cystatin E/M (type 2 cystatin) [Alvarez-Fernandez 1999]; human cystatin F (type 2 cystatin) [Alvarez-Fernandez 1999]; inhibition mechanism by human cystatins, enzyme inhibitor complex formation analysis, no inhibition by human type 1 cystatins A and B, type 2 cystatin D, and type 3 low MW kininogen [Alvarez-Fernandez 1999]; cystatin (from chicken egg white) [Chen 2004a]
Inhibitors (-) in Sus scrofa: cystatin C (human) [Chen 2004a]; no inhibition by E64 and leupeptin [Chen 2004a]; N-Phenylmaleimide (strong inhibition) [Chen 2004a]
Ki in Sus scrofa: 0.000005 mM for Human cystatin C (below, pH 5.8, 30°C) [Chen 1997]; 0.0000000016 mM for human cystatin E/M (pH 5.6, 37°C) [Alvarez-Fernandez 1999]; 0.0000002 mM for Human cystatin C (pH 5.6, 37°C) [Alvarez-Fernandez 1999]; 0.00000022 mM for human cystatin C mutant R8G (pH 5.6, 37°C) [Alvarez-Fernandez 1999]; 0.00000022 mM for human cystatin C mutant L9G (pH 5.6, 37°C) [Alvarez-Fernandez 1999]; 0.00000022 mM for human cystatin C mutant V10G (pH 5.6, 37°C) [Alvarez-Fernandez 1999]; 0.00000022 mM for human cystatin C mutant W106G (pH 5.6, 37°C) [Alvarez-Fernandez 1999]; 0.00001 mM for human cystatin F (pH 5.6, 37°C) [Alvarez-Fernandez 1999]; 0.001 mM for human cystatin C mutant N39K (above, pH 5.6, 37°C) [Alvarez-Fernandez 1999]
KM in Sus scrofa: 0.05 mM for benzyloxycarbonyl-Ala-Ala-Asn-4-methylcoumarin-7-amide (pH 5.8, 30°C) [Chen 1997]
kcat in Sus scrofa: 46 s-1 for benzyloxycarbonyl-Ala-Ala-Asn-4-methylcoumarin-7-amide (pH 5.8, 30°C) [Chen 1997]
Specific activity in Sus scrofa: 7 µmol/min/mg (purified enzyme) [Dando 1999, Rotari 2001]; 8.1 µmol/min/mg (purified enzyme, substrate benzyloxycarbonyl-Ala-Ala-Asn-4-methylcoumarin-7-amide, pH 5.8, 30°C) [Chen 1997]
Localisation in Sus scrofa: lysosome [Dando 1999, Niestroj 2002, Schwarz 2002, Chen 2004a]; endosome [Schwarz 2002]
Source tissue in Sus scrofa: kidney (cortex) [Dando 1999]; kidney [Chen 2001, Niestroj 2002, Schwarz 2002, Chen 1997, Alvarez-Fernandez 1999, Chen 2004a]; B-lymphocyte cell line (WT51 cell, EBV-transformed) [Schwarz 2002]; culture condition:antigen-presenting cell (different types) [Schwarz 2002]; dendritic cell (resting and maturing) [Schwarz 2002]; liver [Chen 1997]; spleen [Chen 1997]
Post-translational modification in Sus scrofa: glycoprotein (4 potential N-glycosylation sites at Asn91, ASn167, Asn263, and Asn272) [Chen 1997]; glycoprotein (N-glycosylation, deglycosylation by N-glycosidase F) [Chen 2004a]; proteolytic modification (autoactivation/maturation by cleavage at Asn323) [Chen 2004a]
Subunits in Sus scrofa: x * 34000, glycosylated enzyme, SDS-PAGE, x * 31000, deglycosylated enzyme, SDS-PAGE [Chen 1997]; monomer (1 * 33100, glycosylated native enzyme, SDS-PAGE) [Alvarez-Fernandez 1999]
Molecular weight in Sus scrofa: 31000 Da (x * 34000, glycosylated enzyme, SDS-PAGE, x * 31000, deglycosylated enzyme, SDS-PAGE) [Chen 1997]; 34000 Da (x * 34000, glycosylated enzyme, SDS-PAGE, x * 31000, deglycosylated enzyme, SDS-PAGE) [Chen 1997]; 33100 Da (1 * 33100, glycosylated native enzyme, SDS-PAGE) [Alvarez-Fernandez 1999]; 35300 Da (glycosylated native enzyme, gel filtration) [Alvarez-Fernandez 1999]
pH optimum in Sus scrofa: 5.8 (assay at) [Dando 1999, Schwarz 2002]; 5.8 (aasy at) [Chen 2001]; 5 (with substrate acetyl-Tyr-Val-Ala-Asp-4-methylcoumarin-7-amide) [Rotari 2001]; 5.8 (with substrate benzyloxycarbonyl-Ala-Ala-Asn-4-methylcoumarin-7-amide) [Rotari 2001]; 5.8 (at 30°C) [Chen 1997]; 6.4 (at 25°C) [Chen 1997]; 5.6 (assay at) [Alvarez-Fernandez 1999]
pH range in Sus scrofa: 3-6 [Chen 1997]
Temperature optimum in Sus scrofa: 30 °C (assay at) [Dando 1999, Chen 2001, Rotari 2001]; 37 °C (assay at) [Schwarz 2002, Alvarez-Fernandez 1999]
pH stability in Sus scrofa: 3-6 (stable, irreversible denaturation at higher pH) [Chen 2004a]
Stability in Sus scrofa: enzyme tends to be absorbed to any solid material at low salt concentration [Chen 1997]
Storage in Sus scrofa: 4°C to -20°C, pH 5.8, 0.05 M sodium citrate, 0.2 M NaCl, 1 mM EDTA, 10 mm cysteine, 0.1% CHAPS, stable for several months with little loss of activity [Chen 1997]; 4°C, purified native enzyme from kidney, pH 5.8, little loss of activity over several months [Chen 2004a]
Cloning in Sus scrofa: partial DNA sequence determination [Chen 1997]
Purification in Sus scrofa: 2200fold from kidney, to homogeneity [Chen 1997]; native enzyme from kidney, overview [Chen 2004a]
Names used in Sus scrofa: Asparaginyl endopeptidase [Dando 1999, Rotari 2001, Schwarz 2002, Chen 2004a]; lysosomal cysteine proteinase [Chen 2001]; Proteinase B [Rotari 2001]; AEP [Schwarz 2002]; asparaginyl endopepidase [Chen 1997]; belongs to the peptidase family C13 [Chen 1997]; the enzyme belongs to the C13 peptidase family [Chen 2004a]

Protein in Mus musculus: Lgmn (O89017) [Halfon 1998, Clerin 2008, Hasegawa 2016]; studied in [Chen 1998, Chen 2004a, Chan 2009, Lee 2010, Lee 2011]; C57BL/6J mice and class II MHC-deficient mice [Maehr 2005]; Lgmn (O89017) (14-week-old male C57BL/6J wild-type and legumain-deficient mice analyzed) [Morita 2007]
Reaction and mechanism in Mus musculus: hydrolysis of proteins and small molecule substrates at -Asn-/-Xaa- bonds (the enzyme contains essential catalytic His and Cys residues) [Chen 2004a]
Natural substrates and products in Mus musculus: protein + H2O -> peptides [Halfon 1998, Chen 1998]; cathepsin L + H2O -> ? (processing/activation) [Maehr 2005]; the enzyme is not required for class II MHC antigen presentation but is essential for processing of cathepsin L in mice [Maehr 2005]; role in extracellular matrix remodeling via degradation of fibronectin indicated [Morita 2007]; asparaginyl endopeptidase plays a pivotal role in the endosome and lysosomal degradation system and is implicated in antigen processing and presentation [Chan 2009]; asparaginyl endopeptidaseprotein substrates on the C-terminal side of asparagine [Chan 2009]; acetoacetyl-CoA synthetase + H2O -> ? (Asn547 is the specific cleavage site of acetoacetyl-CoA synthetase in mouse livers. The cleaved form of acetoacetyl-CoA synthetase (1-547) loses the ability to convert acetoacetate to acetoacetyl-CoA. Cleavage of acetoacetyl-CoA synthetase by legumain is critical for the regulation of enzymatic activity and results in gain-of-function changes. Acetoacetyl-CoA synthetase(1-547) increases the protein expression of caveolin-1, the principal component of the caveolae) [Hasegawa 2016]
Substrates and products in Mus musculus: benzyloxycarbonyl-Ala-Ala-Asn-4-methylcoumarin-7-amide + H2O -> benzyloxycarbonyl-Ala-Ala-Asn + 7-amino-4-methylcoumarin [Chen 1998]; protein + H2O -> peptides (substrate specificity is dominated by the interaction of the S1 subsite) [Chen 1998]; Z-Ala-Ala-Asn-7-amido-4-methylcoumarin + H2O -> Z-Ala-Ala-Asn + 7-amino-4-methylcoumarin [Maehr 2005]; benzyloxycarbonyl-Ala-Ala-Asn-4-methylcoumarin-7-amide + H2O -> benzyloxycarbonyl-Ala-Ala-Asn + 7-amino-4-methylcoumarin (effect of legumain on fibronectin degradation analyzed, role of legumain in control of extracellular matrix turnover determined) [Morita 2007]; benzyloxycarbonyl-Ala-Ala-Asn-7-amido-4-methylcoumarin + H2O -> benzyloxycarbonyl-Ala-Ala-Asn + 7-amino-4-methylcoumarin [Lee 2010]; Cbz-Ala-Ala-Asn-7-amido-4-methylcoumarin + H2O -> Cbz-Ala-Ala-Asn + 7-amino-4-methylcoumarin [Lee 2011]; acetoacetyl-CoA synthetase + H2O -> ? (Asn547 is the specific cleavage site of acetoacetyl-CoA synthetase in mouse livers. The cleaved form of acetoacetyl-CoA synthetase (1-547) loses the ability to convert acetoacetate to acetoacetyl-CoA) [Hasegawa 2016]
Activators (+) in Mus musculus: asparaginyl endopeptidase activation is autocatalytic and requires sequential removal of C- and N-terminal propeptides at different pH thresholds [Chan 2009]
Inhibitors (-) in Mus musculus: no inhibition by leupeptin [Maehr 2005]; (3S)-3-[(1-acetyl-L-prolyl)amino]-5-[(2,6-dimethylbenzoyl)oxy]-4-oxopentanoic acid (starting structure for development of activity-based probes for in vivo imaging) [Lee 2010]; ethyl (2S,3S)-3-[[2-[[(2S)-1-acetylpyrrolidin-2-yl]carbonyl]-1-(2-amino-2-oxoethyl)hydrazinyl]carbonyl]oxirane-2-carboxylate (starting structure for development of activity-based probes for in vivo imaging) [Lee 2010]; ethyl (2E)-4-[1-(2-amino-2-oxoethyl)-2-[[(2S)-1-(2-oxopropanoyl)pyrrolidin-2-yl]carbonyl]hydrazinyl]-4-oxobut-2-enoate [Lee 2011]; ethyl (2E)-4-[2-([(2S)-1-[(2E)-2-(acetylamino)but-2-enoyl]pyrrolidin-2-yl]carbonyl)-1-(2-amino-2-oxoethyl)hydrazinyl]-4-oxobut-2-enoate [Lee 2011]; ethyl (2E)-4-[2-([(2S)-1-[(2R)-2-(acetylamino)-3-(4-hydroxy-3-nitrophenyl)propanoyl]pyrrolidin-2-yl]carbonyl)-1-(2-amino-2-oxoethyl)hydrazinyl]-4-oxobut-2-enoate [Lee 2011]; ethyl (2E)-4-[2-([(2S)-1-[(2R)-2-(acetylamino)butanoyl]pyrrolidin-2-yl]carbonyl)-1-(2-amino-2-oxoethyl)hydrazinyl]-4-oxobut-2-enoate [Lee 2011]; ethyl (2E)-4-[2-([(2S)-1-[(2R)-2-(acetylamino)pent-4-ynoyl]pyrrolidin-2-yl]carbonyl)-1-(2-amino-2-oxoethyl)hydrazinyl]-4-oxobut-2-enoate [Lee 2011]; ethyl (2E)-4-[2-([(2S)-1-[2-(acetylamino)-2-methylpropanoyl]pyrrolidin-2-yl]carbonyl)-1-(2-amino-2-oxoethyl)hydrazinyl]-4-oxobut-2-enoate [Lee 2011]; ethyl (2E)-4-[2-([(2S)-1-[2-(acetylamino)-3-methylbut-2-enoyl]pyrrolidin-2-yl]carbonyl)-1-(2-amino-2-oxoethyl)hydrazinyl]-4-oxobut-2-enoate [Lee 2011]; ethyl (2E)-4-[2-([(2S)-1-[3-(acetylamino)benzoyl]pyrrolidin-2-yl]carbonyl)-1-(2-amino-2-oxoethyl)hydrazinyl]-4-oxobut-2-enoate [Lee 2011]; ethyl (2E)-4-[2-([(2S)-1-[4-(acetylamino)benzoyl]pyrrolidin-2-yl]carbonyl)-1-(2-amino-2-oxoethyl)hydrazinyl]-4-oxobut-2-enoate [Lee 2011]; ethyl (2E)-4-[2-[[(2S)-1-[[(2R)-1-acetylpiperidin-2-yl]carbonyl]pyrrolidin-2-yl]carbonyl]-1-(2-amino-2-oxoethyl)hydrazinyl]-4-oxobut-2-enoate [Lee 2011]; ethyl (2E)-4-[2-[[(2S)-1-[[(3S)-2-acetyl-1,2,3,4-tetrahydroisoquinolin-3-yl]carbonyl]pyrrolidin-2-yl]carbonyl]-1-(2-amino-2-oxoethyl)hydrazinyl]-4-oxobut-2-enoate [Lee 2011]; ethyl (2E)-4-[2-[[(2S)-1-[[(4S)-3-acetyl-1,3-thiazolidin-4-yl]carbonyl]pyrrolidin-2-yl]carbonyl]-1-(2-amino-2-oxoethyl)hydrazinyl]-4-oxobut-2-enoate [Lee 2011]; ethyl (2E)-4-[2-[[(2S)-1-[[1-(acetylamino)cyclopropyl]carbonyl]pyrrolidin-2-yl]carbonyl]-1-(2-amino-2-oxoethyl)hydrazinyl]-4-oxobut-2-enoate [Lee 2011]; ethyl (2S,3S)-3-[[1-(2-amino-2-oxoethyl)-2-[([2S)-1-(2-oxopropanoyl)pyrrolidin-2-yl]carbonyl]hydrazinyl]carbonyl]oxirane-2-carboxylate [Lee 2011]
Inhibitors (-) in Mus musculus: ethyl (2S,3S)-3-[[2-([(2S)-1-[(2R)-2-(acetylamino)butanoyl]pyrrolidin-2-yl]carbonyl)-1-(2-amino-2-oxoethyl)hydrazinyl]carbonyl]oxirane-2-carboxylate [Lee 2011]; ethyl (2S,3S)-3-[[2-([(2S)-1-[(2R)-2-(acetylamino)pent-4-ynoyl]pyrrolidin-2-yl]carbonyl)-1-(2-amino-2-oxoethyl)hydrazinyl]carbonyl]oxirane-2-carboxylate [Lee 2011]; ethyl (2S,3S)-3-[[2-[[(2S)-1-[[1-(acetylamino)cyclopropyl]carbonyl]pyrrolidin-2-yl]carbonyl]-1-(2-amino-2-oxoethyl)hydrazinyl]carbonyl]oxirane-2-carboxylate [Lee 2011]

References:
[Dando 1999] Dando, P.M.; Fortunato, M.; Smith, L.; Knight, C.G.; McKendrick, J.E.; Barrett, A.J. Pig kidney legumain: an asparaginyl endopeptidase with restricted (1999), Biochem. J., 339, 743-749.
[Chen 2001] Chen, J.M.; Fortunato, M.; Stevens, R.A.E.; Barrett, A.J. Activation of progelatinase A by mammalian lugumain, a recently discovered cysteine proteinase (2001), Biol. Chem., 382, 777-783.
[Rotari 2001] Rotari, V.I.; Dando, P.M.; Barrett, A.J. Legumain forms from plants and animals differ in their specificity (2001), Biol. Chem., 382, 953-959.
[Niestroj 2002] Niestroj, A.J.; Feu฿ner, K.; Heiser, U.; Dando, P.M.; Barrett, A.J.; Gerhartz, B.; Demuth, H.U. Inhibition of mammalian legumain by Michael acceptors and AzaAsn-halomethylketones (2002), Biol. Chem., 383, 1205-1214.
[Schwarz 2002] Schwarz, G.; Brandenburg, J.; Reich, M.; Burster T.; Driessen, C.; Kalbacher, H. Characterization of legumain (2002), Biol. Chem., 383, 1813-1816.
[Halfon 1998] Halfon, S.; Patel, S.; Vega, F.; Zurawski, S.; Zurawski, G. Autocatalytic activation of human legumain at aspartic acid residues (1998), FEBS Lett., 438, 114-118.
[Chen 1998] Chen, J.M.; Rawlings, N.D.; Stevens, R.A.E.; Barrett, A.J. Identification of the active site of legumain links it to caspases, clostripain and gingipains in a new clan of endopeptidases (1998), FEBS Lett., 441, 361-365.
[Chen 1997] Chen, J.M.; Dando, P.M.; Rawlings, N.D.; Brown, M.A.; Young, N.E.; Stevens, R.A.; Hewitt, E.; Watts, C.; Barrett, A.J. Cloning, isolation, and characterization of mammalian legumain, an asparaginyl endopeptidase (1997), J. Biol. Chem., 272, 8090-8098.
[Alvarez-Fernandez 1999] Alvarez-Fernandez, M.; Barrett, A.J.; Gerhartz, B.; Dando, P.M.; Ni, J.; Abrahamson, M. Inhibition of mammalian legumain by some cystatins is due too a novel second reactive site (1999), J. Biol. Chem., 274, 19195-19203.
[Chen 2004a] Chen, J.; Dando, P.M.; Barrett, A.J. Mammalian legumain (2004), Handbook of Proteolytic Enzymes (Barrett, A. J. , Rawlings, N. D. , Woessner, J. F. , eds. )Academic Press, 2, 1302-1305.
[Maehr 2005] Maehr, R.; Hang, H.C.; Mintern, J.D.; Kim, Y.M.; Cuvillier, A.; Nishimura, M.; Yamada, K.; Shirahama-Noda, K.; Hara-Nishimura, I.; Ploegh, H.L. Asparagine endopeptidase is not essential for class II MHC antigen presentation but is required for processing of cathepsin L in mice (2005), J. Immunol., 174, 7066-7074.
[Clerin 2008] Clerin, V.; Shih, H.H.; Deng, N.; Hebert, G.; Resmini, C.; Shields, K.M.; Feldman, J.L.; Winkler, A.; Albert, L.; Maganti, V.; Wong, A.; Paulsen, J.E.; Keith, J.C.; Vlasuk, G.P.; Pittman, D.D. Expression of the cysteine protease legumain in vascular lesions and functional implications in atherogenesis (2008), Atherosclerosis, 201, 53-66.
[Morita 2007] Morita, Y.; Araki, H.; Sugimoto, T.; Takeuchi, K.; Yamane, T.; Maeda, T.; Yamamoto, Y.; Nishi, K.; Asano, M.; Shirahama-Noda, K.; Nishimura, M.; Uzu, T.; Hara-Nishimura, I.; Koya, D.; Kashiwagi, A.; Ohkubo, I. Legumain/asparaginyl endopeptidase controls extracellular matrix remodeling through the degradation of fibronectin in mouse renal proximal tubular cells. [Erratum to document cited in CA146:460121] (2007), FEBS Lett., 581, 3579.
[Sojka 2007] Sojka, D.; Hajdusek, O.; Dvorak, J.; Sajid, M.; Franta, Z.; Schneider, E.L.; Craik, C.S.; Vancova, M.; Buresova, V.; Bogyo, M.; Sexton, K.B.; McKerrow, J.H.; Caffrey, C.R.; Kopacek, P. IrAE: an asparaginyl endopeptidase (legumain) in the gut of the hard tick Ixodes ricinus (2007), Int. J. Parasitol., 37, 713-724.
[Goetz 2008] Goetz, M.G.; James, K.E.; Hansell, E.; Dvorak, J.; Seshaadri, A.; Sojka, D.; Kopacek, P.; McKerrow, J.H.; Caffrey, C.R.; Powers, J.C. Aza-peptidyl Michael acceptors. A new class of potent and selective inhibitors of asparaginyl endopeptidases (legumains) from evolutionarily diverse pathogens (2008), J. Med. Chem., 51, 2816-2832.
[Chan 2009] Chan, C.B.; Abe, M.; Hashimoto, N.; Hao, C.; Williams, I.R.; Liu, X.; Nakao, S.; Yamamoto, A.; Li, S.Y.; Hara-Nishimura, I.; Asano, M.; Ye, K. Mice lacking asparaginyl endopeptidase develop disorders resembling hemophagocytic syndrome (2009), Proc. Natl. Acad. Sci. USA, 106, 468-473.
[Lee 2010] Lee, J.; Bogyo, M. Development of near-infrared fluorophore (NIRF)-labeled activity-based probes for in vivo imaging of legumain (2010), Chem. Biol., 5, 233-243.
[Ovat 2009] Ovat, A.; Muindi, F.; Fagan, C.; Brouner, M.; Hansell, E.; Dvorak, J.; Sojka, D.; Kopacek, P.; McKerrow, J.H.; Caffrey, C.R.; Powers, J.C. Aza-peptidyl Michael acceptor and epoxide inhibitors--potent and selective inhibitors of Schistosoma mansoni and Ixodes ricinus legumains (asparaginyl endopeptidases) (2009), J. Med. Chem., 52, 7192-7210.
[Lee 2011] Lee, J.; Bogyo, M. Synthesis and evaluation of aza-peptidyl inhibitors of the lysosomal asparaginyl endopeptidase, legumain (2011), Bioorg. Med. Chem. Lett., 22, 1340-1343.
[Hasegawa 2016] Hasegawa, S.; Inoue, D.; Yamasaki, M.; Li, C.; Imai, M.; Takahashi, N.; Fukui, T. Site-specific cleavage of acetoacetyl-CoA synthetase by legumain (2016), FEBS Lett., 590, 1592-1601 .